MNXR147732: glycerol 1,2-cyclic phosphate 2-glycerophosphohydrolase

Reaction: H(+) + glycerol 1-phosphate = glycerol 1,2-cyclic phosphate + H2O
Mass and charge balanced.
Compounds:
- H(+) (MNXM1; mnx:PROTON), H, charge 1, SMILES [H+]
- glycerol 1-phosphate (MNXM727061; chebi:231935), C3H7O6P, charge -2, SMILES O=P([O-])([O-])OCC(O)CO
- glycerol 1,2-cyclic phosphate (MNXM4001; chebi:57831), C3H6O5P, charge -1, SMILES O=P1([O-])OCC(CO)O1
- H2O (WATER; mnx:WATER), H2O, charge 0, SMILES [H]O[H]
EC numbers: 3.1.4.42 (glycerol-1,2-cyclic-phosphate 2-phosphodiesterase)

The same reaction in each source database:
- KEGG R02648 (glycerol 1,2-cyclic phosphate 2-glycerophosphohydrolase): Glycerol 1,2-cyclic phosphate + H2O <=> DL-Glycerol 1-phosphate
- Rhea 16493: glycerol 1,2-cyclic phosphate + H2O = glycerol 1-phosphate + H(+)
